Left side:
- 1-hexadecanoyl-2-(9Z-octadecenoyl)-sn-glycerol [1-palmitoyl-2-oleoyl-sn-glycerol]: CHEBI:75466; formula C37H70O5, charge 0; SMILES CCCCCCCC/C=C\CCCCCCCC(=O)O[C@@H](CO)COC(=O)CCCCCCCCCCCCCCC
- ATP [ATP(4−)]: CHEBI:30616; formula C10H12N5O13P3, charge -4; SMILES Nc1ncnc2c1ncn2[C@@H]1O[C@H](COP(=O)([O-])OP(=O)([O-])OP(=O)([O-])[O-])[C@@H](O)[C@H]1O
Right side:
- 1-hexadecanoyl-2-(9Z-octadecenoyl)-sn-glycero-3-phosphate [1-palmitoyl-2-oleoyl-sn-glycero-3-phosphate(2−)]: CHEBI:64839; formula C37H69O8P, charge -2; SMILES CCCCCCCC/C=C\CCCCCCCC(=O)O[C@H](COC(=O)CCCCCCCCCCCCCCC)COP(=O)([O-])[O-]
- ADP [ADP(3−)]: CHEBI:456216; formula C10H12N5O10P2, charge -3; SMILES Nc1ncnc2c1ncn2[C@@H]1O[C@H](COP(=O)([O-])OP(=O)([O-])[O-])[C@@H](O)[C@H]1O
- H(+) [hydron]: CHEBI:15378; formula H, charge 1; SMILES [H+]
Reaction SMILES (left to right): CCCCCCCC/C=C\CCCCCCCC(=O)O[C@@H](CO)COC(=O)CCCCCCCCCCCCCCC.NC1=NC=NC2=C1N=CN2[C@@H]1O[C@H](COP(=O)([O-])OP(=O)([O-])OP(=O)([O-])[O-])[C@@H](O)[C@H]1O>>[H][C@@](COC(=O)CCCCCCCCCCCCCCC)(COP(=O)([O-])[O-])OC(=O)CCCCCCC/C=C\CCCCCCCC.NC1=NC=NC2=C1N=CN2[C@@H]1O[C@H](COP(=O)([O-])OP(=O)([O-])[O-])[C@@H](O)[C@H]1O.[H+]
Status: approved, chemically balanced.

Enzymes curated in Swiss-Prot (8 proteins, 5 organisms):
- Homo sapiens (Human): DGKA, Diacylglycerol kinase alpha (P23743; physiological direction left-to-right; experimental; PMID:2175712); DGKZ, Diacylglycerol kinase zeta (Q13574; physiological direction left-to-right; experimental; PMID:8626588, PMID:9159104)
- Bos taurus (Bovine): DGKA, Diacylglycerol kinase alpha (A0JN54; physiological direction left-to-right; by similarity)
- Mus musculus (Mouse): Dgka, Diacylglycerol kinase alpha (O88673; physiological direction left-to-right; by similarity); Dgkz, Diacylglycerol kinase zeta (Q80UP3; physiological direction left-to-right; by similarity)
- Rattus norvegicus (Rat): Dgkz, Diacylglycerol kinase zeta (O08560; physiological direction left-to-right; by similarity); Dgka, Diacylglycerol kinase alpha (P51556; physiological direction left-to-right; by similarity)
- Sus scrofa (Pig): DGKA, Diacylglycerol kinase alpha (P20192; physiological direction left-to-right; by similarity)

Literature: PMID:8626588, PMID:9159104

These participants make up RHEA:43416: 1-hexadecanoyl-2-(9Z-octadecenoyl)-sn-glycerol + ATP = 1-hexadecanoyl-2-(9Z-octadecenoyl)-sn-glycero-3-phosphate + ADP + H(+)
Gene Ontology function: GO:0004143 ATP-dependent diacylglycerol kinase activity
Specific form of: a 1,2-diacyl-sn-glycerol + ATP = a 1,2-diacyl-sn-glycero-3-phosphate + ADP + H(+) (RHEA:10272)
